# References for The Hypoxia-Inducible Factor-1α (HIF) Family (TC 8.A.241)

Iyer, N.V., S.W. Leung, and G.L. Semenza. (1998). The human hypoxia-inducible factor 1alpha gene: HIF1A structure and evolutionary conservation. Genomics 52: 159-165.
Moreno-Domínguez, A., O. Colinas, I. Arias-Mayenco, J.M. Cabeza, J.L. López-Ogayar, N.S. Chandel, N. Weissmann, N. Sommer, A. Pascual, and J. López-Barneo. (2024). Hif1α-dependent mitochondrial acute O sensing and signaling to myocyte Ca channels mediate arterial hypoxic vasodilation. Nat Commun 15: 6649.
Xu, C., X. Liu, H. Zha, S. Fan, D. Zhang, S. Li, and W. Xiao. (2018). A pathogen-derived effector modulates host glucose metabolism by arginine GlcNAcylation of HIF-1α protein. PLoS Pathog 14: e1007259.